Glycan: Glc2-DAG
KEGG glycan G13182
Also called: DiGlc-DAG; (DAG)1 (Glc)2

Properties
* Mass: 324.3 (DAG)
* Composition: (DAG)1 (Glc)2

Pathways
* Teichoic acid biosynthesis (map00552)

Comment
* Same as: C06040

References
* Hesser AR et al. Lipoteichoic acid polymer length is determined by competition between free starter units. Proc Natl Acad Sci U S A 117:29669-29676 (2020) PMID:33172991
* Grundling A and Schneewind O. Genes required for glycolipid synthesis and lipoteichoic acid anchoring in Staphylococcus aureus. J Bacteriol 189:2521-30 (2007) PMID:17209021
* Reichmann NT and Grundling A. Location, synthesis and function of glycolipids and polyglycerolphosphate lipoteichoic acid in Gram-positive bacteria of the phylum Firmicutes. FEMS Microbiol Lett 319:97-105 (2011) PMID:21388439
